MNXR170181: reaction in the MetaNetX namespace

Reaction: (11S,12R)-epoxy-(5Z,8Z,14Z)-eicosatrienoate (MNXM163015) + H2O (WATER) = (11R,12R)-dihydroxy-(5Z,8Z,14Z)-eicosatrienoate (MNXM745383)
Mass and charge balanced.

The same reaction in each source database:
- Rhea 53980: (11S,12R)-epoxy-(5Z,8Z,14Z)-eicosatrienoate + H2O = (11R,12R)-dihydroxy-(5Z,8Z,14Z)-eicosatrienoate
